TCA cycle I (prokaryotic)

Organism: Escherichia coli K-12 MG1655
Source: EcoCyc 27.1

Reaction steps:
1. (S)-malate + NAD+ <=> H+ + oxaloacetate + NADH (EC 1.1.1.37; MALATE-DEH-RXN)
   enzyme: malate dehydrogenase, encoded by mdh (b3236); Km (S)-malate 2600 µM, NAD+ 260 µM, NADH 61 µM, oxaloacetate 40 µM, oxaloacetate 49 µM, oxaloacetate 56 µM; kcat oxaloacetate 931 /s; evidence: experimental, PMID 2993232, 7647229
   follows step 9
2. oxaloacetate + acetyl-CoA + H2O => H+ + citrate + coenzyme A (EC 2.3.3.3, 2.3.3.16, 2.3.3.1; CITSYN-RXN)
   enzyme: citrate synthase, encoded by gltA (b0720); activated by K+, ADP-D-ribose, acetyl-CoA (allosteric); inhibited by 2-oxoglutarate (allosteric), propanoyl-CoA, carboxymethyl-CoA, adenosine 3'-monophosphate (competitive), palmitoyl-CoA, NADH (allosteric), oxaloacetate (allosteric), 2-oxoglutarate (competitive), NAD+ (allosteric), ATP (competitive); Km acetyl-CoA 120 µM, oxaloacetate 26 µM, oxaloacetate 21 µM, acetyl-CoA 110 µM; kcat oxaloacetate 81 /s; evidence: experimental, PMID 3889909, 4382043, 16742424, 4291928, 11947025, 4359019, 1091285, 2277, 6339275, 6355385, 222408, 3276685, 3137924. Note: Purification of the enzyme from an unidentified E. coli strain [PMID 4900996] or E. coli B [PMID 4861588, 4867623, 4323232] has been reported.  Inhibition by NADH is pH-dependent [PMID 16742424, 4291928]; inhibition by NADH can be overcome by AMP [PMID 4291928] or K+ [PMID 222408]. Inhibition by NADH is competitive with the substrate acetyl-CoA [PMID 4359019].  Inhibition by 3'-AMP is competitive with acetyl-CoA [PMID 2277].
   follows step 10
3. citrate <=> cis-aconitate + H2O (EC 4.2.1.3; ACONITATEDEHYDR-RXN)
   enzyme: citrate hydro-lyase, encoded by acnB (b0118); cofactors: [4Fe-4S] iron-sulfur cluster; Km cis-aconitate 16 µM, citrate 11000 µM; evidence: experimental, PMID 10585860, 19116142, 8932712. Note: The enzyme shows weak positive cooperativity for isomerization of citrate, with a Hill coefficient of 1.229 [PMID 19116142].
   enzyme: citrate hydro-lyase (cis-aconitate-forming), encoded by acnA (b1276); cofactors: [4Fe-4S] iron-sulfur cluster; Km cis-aconitate 58 µM, citrate 1160 µM; evidence: experimental, PMID 7588761, 10585860, 19116142
4. cis-aconitate + H2O <=> D-threo-isocitrate (EC 4.2.1.3; ACONITATEHYDR-RXN)
   enzyme: D-threo-isocitrate hydro-lyase, encoded by acnB (b0118); cofactors: [4Fe-4S] iron-sulfur cluster; Km D-threo-isocitrate 51 µM, cis-aconitate 16 µM; evidence: experimental, PMID 10585860, 19116142, 8932712. Note: The enzyme shows weak negative cooperativity for isomerization of isocitrate, with a Hill coefficient of 0.727 [PMID 19116142].
   enzyme: D-threo-isocitrate hydro-lyase (cis-aconitate-forming), encoded by acnA (b1276); cofactors: [4Fe-4S] iron-sulfur cluster; Km D-threo-isocitrate 14 µM, cis-aconitate 58 µM; evidence: experimental, PMID 7588761, 10585860, 19116142. Note: The enzyme shows negative cooperativity for isomerization of isocitrate, with a Hill coefficient of 0.718 [PMID 19116142].
5. D-threo-isocitrate + NADP+ <=> NADPH + 2-oxoglutarate + CO2 (EC 1.1.1.42; ISOCITDEH-RXN)
   enzyme: isocitrate dehydrogenase, encoded by icd (b1136); cofactors: Mn2+; inhibited by phenylglyoxal, phosphoenolpyruvate (allosteric), oxaloacetate (competitive), glyoxylate (competitive), 3-oxalomalate (competitive); evidence: experimental, PMID 6329757
6. 2-oxoglutarate + coenzyme A + NAD+ => succinyl-CoA + CO2 + NADH (EC 1.2.1.105; 2OXOGLUTARATEDEH-RXN)
   enzyme: 2-oxoglutarate dehydrogenase, encoded by lpd (b0116) + sucB (b0727) + sucA (b0726); cofactors: (R)-lipoate, thiamine diphosphate, FAD, Mg2+; evidence: experimental, PMID 4588679. Note: The [PMID 6380583] data are for E. coli B.
7. succinyl-CoA + ADP + phosphate <=> succinate + coenzyme A + ATP (EC 6.2.1.5; SUCCCOASYN-RXN)
   enzyme: succinyl-CoA synthetase, encoded by sucC (b0728) + sucD (b0729); cofactors: Mg2+; activated by ADP; Km ATP 14.5 µM, ATP 70 µM, coenzyme A 4000 µM, succinate 250 µM, (R)-malate 3635 µM, (S)-malate 2558 µM, itaconate 475 µM, succinate 141 µM, coenzyme A 58 µM, ATP 55 µM, GTP 394 µM; kcat succinate 44.73 /s, (R)-malate 1.2 /s, (S)-malate 1.8 /s, itaconate 1.5 /s, succinate 14.3 /s, ATP 19.6 /s, GTP 24.5167 /s; evidence: experimental, PMID 1939128, 8631677, 9344470, 9917403, 10353839, 24141127. Note: Initial studies of the enzyme were done in unidentified strains [PMID 5332854, 5340297] and E. coli (Crookes strain), e.g. [PMID 4863737, 4885687, 1095571, 4878702, 4565676, 1104606, 4240087, 788782, 321448, 353044, 387761, 6997289, 6803832, 6756468, 6354251, 6352264, 6362660, 6358215, 6365903, 6378911, 6995430, 3311148, 3276684, 189692].  Low concentrations of ADP stimulate the rate of phosphoenzyme formation [PMID 8631677, 9344470]. An unidentified effector protein inhibits the enzyme; the inhibition is relieved by GDP [PMID 9344470].  The enzyme can utilize some alternative substrates with low efficiency [PMID 24141127].
8. an ubiquinone + succinate [in] => an ubiquinol + fumarate [in] (EC 1.3.5.1; SUCCINATE-DEHYDROGENASE-UBIQUINONE-RXN; location: inner membrane (sensu Gram-negative Bacteria))
   enzyme: succinate:quinone oxidoreductase, encoded by sdhA (b0723) + sdhB (b0724) + sdhC (b0721) + sdhD (b0722); cofactors: heme b, [2Fe-2S] iron-sulfur cluster, [3Fe-4S] iron-sulfur cluster, [4Fe-4S] iron-sulfur cluster, FAD; inhibited by menaquinone-1 (competitive), malonate (competitive), a 2-alkyl-dinitrophenol derivative (competitive), carboxin, pentachlorophenol (competitive); evidence: experimental, PMID 6799760, 2644269, 14109218
9. fumarate + H2O <=> (S)-malate (EC 4.2.1.2; FUMHYDR-RXN)
   enzyme: fumarase, encoded by fumE (b2929), fumD (b1675); evidence: experimental, PMID 27941785
   enzyme: fumarase C, encoded by fumC (b1611); inhibited by tungstate (competitive), citrate (competitive); Km fumarate 207 µM, (S)-malate 857 µM, (S)-malate 570 µM, fumarate 150 µM, fumarate 390 µM, (S)-malate 2940 µM; kcat (S)-malate 595.2 /s, (S)-malate 200 /s, fumarate 280 /s, fumarate 1149 /s; evidence: experimental, PMID 3282546, 8496960, 8909293, 14990798, 31514245, 12021453. Note: Purification to homogeneity of fumarase C was first reported from E. coli W [PMID 3291870, 1917897].
   enzyme: fumarase B, encoded by fumB (b4122); inhibited by superoxide; Km (S)-malate 300 µM, fumarate 320 µM; evidence: experimental, PMID 3282546, 8226748, 11849539, 23405168. Note: Purification of fumarase B from E. coli W has been described [PMID 3291870].  The midpoint potential of FumB at pH 8 is -283 mV [PMID 23405168].
   enzyme: fumarase A, encoded by fumA (b1612); cofactors: [4Fe-4S] iron-sulfur cluster; inhibited by Ag+, 2-hydroxy-3-nitropropionate, superoxide, Cd2+, Zn2+, Hg2+; Km fumarate 600 µM, (S)-malate 700 µM; kcat (S)-malate 3100 /s; evidence: experimental, PMID 3282546, 1329945, 8422384, 8226748, 8203917, 23405168. Note: Purification to homogeneity of fumarase A was first reported from E. coli W [PMID 1917897, 3291870].  Inhibition of fumarase A activity by Ag+, Hg2+, Cd2+, and Zn2+ is due to damage to the 4Fe-4S cluster [PMID 22344668].  The midpoint potential of FumA at pH 8 is -300 mV [PMID 23405168].
10. an electron-transfer-related quinone + (S)-malate [in] <=> an electron-transfer-related quinol + oxaloacetate [in] (EC 1.1.5.4; MALATE-DEHYDROGENASE-ACCEPTOR-RXN; location: inner membrane (sensu Gram-negative Bacteria))
   enzyme: malate:quinone oxidoreductase, encoded by mqo (b2210); cofactors: FAD; activated by asolectin, an L-1-phosphatidyl-glycerol, a cardiolipin, an L-1-phosphatidylglycerol-phosphate; inhibited by NAD+ (competitive), ADP (competitive), ATP (competitive), AMP (competitive); evidence: experimental, PMID 11092847, 368072. Note: Highest enzyme activity was detected with ubiquinone 1 as the electron acceptor [PMID 11092847]. Experiments determining activation and inhibition of the enzyme were conducted using ferricyanide as the artificial electron acceptor [PMID 368072].

Genes (21): mdh, gltA, acnB, acnA, icd, lpd, sucB, sucA, sucC, sucD, sdhA, sdhB, sdhC, sdhD, fumE, fumC, fumB, fumD, fumA, mqo, maeA

Identifier: TCA
Synonyms: tricarboxylic acid cycle; citric acid cycle; Krebs cycle; Szent-Gyorgyi-Krebs cycle
Pathway class: TCA cycle
Part of: superpathway of glyoxylate bypass and TCA
Linked pathways: succinyl-CoA -> propanoyl CoA degradation I; oxaloacetate -> L-aspartate biosynthesis; 2-oxoglutarate -> transport of 2-oxoglutarate -> superpathway of 4-aminobutanoate degradation -> L-glutamate biosynthesis I -> menaquinol-8 biosynthesis -> Amino Acids Biosynthesis; succinate -> superpathway of 4-aminobutanoate degradation
Evidence: experimental
References: PMID 13152052

Summary:
The TCA pathway is a catabolic pathway of aerobic respiration. It generates energy and reducing power. It is the first step in generating precursors for biosynthesis. When acetate is the carbon source, citrate synthase is rate-limiting for the TCA cycle. [PMID 3889909, 3332995] Respiration is an ATP-generating process in which compounds act as electron donors through a chain of electron transfer to electron acceptors. Aerobic respiration uses oxygen as the final acceptor. Anaerobic respiration uses several organic compounds as acceptors such as fumarate, nitrate and hydrogen. During the chain of electron transfer, protons (H+) are transported outside the cytoplasmic membrane, generating a proton motive force. Upon passage of protons back into the cytoplasm, the PMF energy is captured as ATP, catalyzed by a multisubunit ATPase.
